# hsa-miR-22-5p

Organism: Homo sapiens
Source: DIANA-TarBase

Experimentally supported targets (653):
AATF, ABCA5, ABHD2, ACLY, ACO1, ACO2, ACTG1, ADAM10, ADAMTS9, ADAR, ADAT1, ADGRB3, ADIPOR2, ADM, ADNP, AGFG2, AGRN, AHNAK, AKAP12, AKT1, ALAS1, ALDH1A1, AMFR, AMOTL1, ANKRD52,
ANP32B, ANPEP, AP1B1, AP2B1, APEX1, ARF5, ARFGAP2, ARFGEF1, ARFGEF2, ARHGAP21, ARHGAP29, ARHGEF12, ARHGEF17, ARHGEF7, ARL10, ARL4A, ARMCX2, ARMH4, ARNT, ARPC5, ASAP1, ASH1L, ATAD3A, ATF6, ATP1B3,
ATP2A3, ATP5F1B, ATXN2L, ATXN7L3B, BCL3, BCLAF1, BCORL1, BIRC6, BLOC1S1, BLTP2, BLVRA, BMP2K, BMPR2, BTBD7, BTG2, BTN2A2, BZW2, C1orf122, CACHD1, CALR, CARD10, CASP3, CAV1, CAVIN2, CCAR1,
CCDC59, CCN1, CCN2, CCNT2, CCT3, CD300A, CDC42BPB, CDC42EP1, CDH1, CDH13, CDK5R1, CDR2, CELF1, CENPB, CENPT, CEP350, CFAP221, CFAP263, CFLAR, CHAMP1, CHD2, CHD3, CHMP1B, CHMP4B, CHP1,
CLDN5, CLEC14A, CLEC2D, CLIC4, CLOCK, CLTC, CNN2, CNOT9, CNPY2, COL1A1, COL4A1, COL4A2, COMMD7, COPA, COPB2, COPS3, COPS4, COPS6, COPZ1, CORO1C, CPSF1, CRAMP1, CREB3L2, CREBBP, CS,
CSNK2A3, CTDSPL, CTDSPL2, CTHRC1, CTSB, CUL4A, CYFIP1, DCAF12, DCAF15, DCUN1D3, DDX24, DDX39A, DDX3X, DDX46, DENND3, DEPP1, DHDDS, DIPK1A, DIPK1B, DLC1, DNAJC10, DNAJC13, DNAJC2, DNAL4, DNM2,
DPYSL2, DPYSL3, DRAM1, DRC4, DST, DUSP5, DYNC1H1, DYSF, ECE1, ECPAS, EDF1, EHMT1, EID1, EIF2B4, EIF3A, EIF3B, EIF3L, EIF4G1, EIF4G2, EIF6, ELK1, ELK3, EP300, EPAS1, ERG,
ERP29, ESM1, ESYT1, ETNK2, ETS2, EVI5L, EXOC7, EXT1, FADD, FAM133B, FANCI, FAR1, FBXW7, FLNB, FLNC, FMNL2, FMNL3, FOXP1, FOXP4, FRMD8, FSD1L, FTH1, FTO, FTSJ3, FUBP1,
FYN, FZD4, FZD8, GATAD2A, GBP3, GCN1, GCNT3, GIMAP4, GLG1, GLMN, GLT8D1, GLYR1, GNG11, GOLGA4, GOLGB1, GOLM1, GP2, GPANK1, GPATCH8, GRHPR, GRK2, GRPEL1, GSR, GTF3A, GTPBP2,
H1-0, H1-4, H2AC21, H4C1, H4C11, H4C16, H4C2, H4C8, H4C9, HAPSTR1, HBS1L, HCFC1R1, HECTD1, HELB, HERPUD1, HERPUD2, HIF1A, HIPK2, HLA-A, HMBS, HMG20B, HMGA2, HMGB2, HNRNPA2B1, HNRNPR,
HNRNPUL2, HP1BP3, HSBP1, HSPA5, HSPA8, HTT, HUWE1, IARS1, IDH2, IFIT5, IFT43, IGF1R, IGFBP7, ILF2, ILF3, IPO5, IPO7, IPO9, IQGAP1, ITGA5, ITPR3, ITPRID2, IWS1, JAG2, JAK1,
JUN, KEAP1, KIF13A, KIF1A, KIF3B, KIFC1, KIRREL1, KMT2D, KMT5B, KPNB1, KRT19, KSR2, LAMB1, LAPTM4A, LARP1, LARS1, LATS2, LCOR, LDB2, LDHB, LETM1, LRCH4, LRIG2, LRP3, LRP5,
LRRC32, LRRC59, LRRC8A, LTBP2, LY75, MACF1, MAEA, MAP1B, MAP3K3, MAPK14, MAPK9, MAPRE1, MAPRE2, MARCHF3, MARCKS, MAU2, MAZ, MBD2, MBNL1, MCC, MED13, MEF2C, MGAT1, MGAT2, MGAT4B,
MIB1, MICAL2, MKI67, MLLT10, MMADHC, MMP2, MMRN1, MMUT, MORC2, MPDZ, MPP3, MRC2, MRPL39, MRPS23, MRPS26, MTR, MTSS2, MTUS1, MVP, MYH9, MYL12B, MYLIP, MYLK, MYO10, MYO1D,
NAA15, NAA50, NACA, NACA2, NAP1L5, NAPA, NAT10, NBAS, NCAPD2, NCBP2, NCKAP1, NCOA1, NF1, NFE2L1, NFIX, NHLRC2, NIPSNAP1, NKIRAS2, NLN, NOTCH1, NPC1, NRP1, NRP2, NRXN2, NSD1,
NSD2, NSMCE1, NUDCD1, NUP155, ODF2, OPA1, OPTN, OSBPL3, OSBPL5, P3H1, PABPC1, PABPC4, PACS2, PAK4, PANK2, PARD3, PARP1, PBRM1, PDCD11, PDE2A, PDIA4, PDRG1, PEA15, PECAM1, PGAP2,
PGM1, PGM2, PHB2, PIP4K2A, PIP5K1C, PJA2, PLAUR, PLEC, PLEKHA1, PLEKHA3, PLEKHG1, PLEKHM3, PLIN3, PLK1, PLXNA2, PMP22, POGZ, POLR2A, PPIB, PPM1A, PPP1R16B, PPP1R3B, PPP2R3C, PPP3CA, PPP6R1,
PPWD1, PRAG1, PRCP, PRDM4, PRICKLE1, PRICKLE4, PRKACB, PRKCA, PRKDC, PRMT5, PRNP, PRPF8, PRPS2, PRRC2A, PRRC2C, PRSS1, PSMB3, PSMC5, PSMD10, PSMD13, PTP4A1, PTPN12, PTPN14, PTPN23, PTPN3,
PTPRF, PTPRM, PTTG1IP, PUM1, PWP1, PYGL, RAB13, RAB35, RAB3B, RAB3GAP1, RAB40C, RABGGTB, RAD54L2, RALGAPB, RAP1GDS1, RAPH1, RARA, RARG, RASA1, RASD1, RASSF8, RBAK, RBCK1, RBL1, RBM15B,
RBM7, RCC1, RDX, RECQL, REEP5, REPIN1, RFTN1, RGL1, RGS3, RHOB, RMP64, RNF24, RNPEP, RO60, ROCK2, RPA1, RPL10A, RPL18A, RPL28, RPL5, RPN2, RPS6KA2, RPTOR, RRP1, RSU1,
RTF1, RUBCN, S100A10, SAFB2, SARS1, SAT1, SBF1, SCAF1, SCARA3, SCRN1, SCYL1, SEC14L1, SEC24C, SEC24D, SEC31A, SECISBP2L, SEMA6C, SERBP1, SEZ6L, SF3B1, SF3B2, SF3B3, SFPQ, SGMS2, SH3BP4,
SH3KBP1, SH3TC1, SHISA4, SLC39A14, SLC41A3, SLC4A2, SLFN11, SLK, SMAD2, SMARCC2, SMARCE1, SMC3, SMG1, SND1, SNRNP200, SNX17, SOCS3, SON, SPAG9, SPATA13, SPTAN1, SPTBN1, SRC, SRPRA, SRRM2,
SSR2, SSRP1, STAG2, STARD7, STAT5A, STK25, STK39, SUZ12, SYNCRIP, SYT5, TAOK1, TAX1BP1, TBC1D1, TBCK, TCEA2, TEAD3, TEK, TET2, TFPI, TGFBR2, THSD4, TIMP2, TJP1, TLE3, TLE5,
TMED10, TMEM248, TMEM39B, TMEM44, TMSB4X, TNFAIP8, TNIK, TNPO1, TOMM5, TOP1, TOP2A, TOR3A, TP53INP1, TPMT, TPR, TRAF5, TRAM2, TRANK1, TRAPPC10, TRIM25, TRIM8, TRIO, TRIP10, TSHZ1, TSLIG3B,
TST, TUBB2A, TUBB4B, TUBB6, TXNRD1, U2AF2, UBA1, UBE2K, UBE2O, UBE4A, UBE4B, UBN1, UBTF, UNC119B, UNC45A, URB2, USP22, USP47, USP9X, UTP3, UTP4, UTRN, VCL, VEZT, VIRMA,
VPS13C, VPS35, VWA3A, WAPL, WDR19, XPO1, XRCC5, YARS1, YKT6, YWHAG, YWHAH, YWHAQ, YY1AP1, ZBTB38, ZBTB41, ZC3H13, ZDHHC3, ZFTRAF1, ZMYM2, ZNF121, ZNF142, ZNF207, ZNF281, ZNF609, ZNF639,
ZNF646, ZSWIM4, ZXDC
